A KEGG ortholog group

## Reactions catalysed
Pyruvate + CoA + Oxidized flavodoxin <=> Acetyl-CoA + CO2 + Reduced flavodoxin (R10866)

## Pathways
Pyruvate metabolism (map00620)
Carbon fixation pathways in prokaryotes (map00720)
Metabolic pathways (map01100)
Microbial metabolism in diverse environments (map01120)
Carbon metabolism (map01200)
2-Oxocarboxylic acid metabolism (map01210)

## Modules
Reductive citrate cycle (Arnon-Buchanan cycle) (M00173)
Pyruvate oxidation, pyruvate => acetyl-CoA (M00307)

## Functional classification
Enzymes > 1. Oxidoreductases > 1.2  Acting on the aldehyde or oxo group of donors > 1.2.8  With a flavin or flavoprotein as acceptor > 1.2.8.1  pyruvate synthase (flavodoxin)
Enzymes of 2-oxocarboxylic acid metabolism [br01601.html] > 2-Oxoacid oxidizing enzymes

Name of this ortholog: pyruvate synthase (flavodoxin) subunit C
KEGG ortholog K28728
Symbol: porC
EC: 1.2.8.1

## Cross-references
COG: COG1014

## References
Hughes NJ et al. Identification of carboxylation enzymes and characterization of a novel four-subunit pyruvate:flavodoxin oxidoreductase from Helicobacter pylori. J Bacteriol 177:3953-9 (1995) PMID:7608066
Hughes NJ et al. Helicobacter pylori porCDAB and oorDABC genes encode distinct pyruvate:flavodoxin and 2-oxoglutarate:acceptor oxidoreductases which mediate electron transport to NADP. J Bacteriol 180:1119-28 (1998) PMID:9495749
